Type: phenotype
Organism: Homo sapiens

Curated causal relations that act on it:
- CCND3 (G1/S-specific cyclin-D3) up-regulates [this phenotype] (indirect).
  Evidence (PMID 21898542; Mus musculus, C2C12 cell): Our findings suggest that cyclin D3 primes myoblasts for differentiation by enhancing muscle specific gene expression and cell cycle exit
- CDKN1A (Cyclin-dependent kinase inhibitor 1) up-regulates [this phenotype] (indirect).
  Evidence (PMID 9388774; Mus musculus, myoblast): The upregulation of the cyclin-dependent kinase inhibitor p21 and the dephosphorylation of retinoblastoma protein (pRb) appear to be critical regulatory events for the establishment ,,, the postmitotic ... states [in myoblasts differentiating into mature myotubes]
- COX5B (Cytochrome c oxidase subunit 5B, mitochondrial) down-regulates [this phenotype] (indirect).
  Evidence (PMID 18701479; Mus musculus, C2C12 cell): Together, these data suggest that R-cadherin expression inhibits myogenesis and induces myoblast transformation through Rac1 activation. Therefore, the properties of R-cadherin make it an attractive target for therapeutic intervention in RMS. R-cadherin expression inhibits myoblast cell cycle exit

Regulated entity: Cell_cycle_exit
Identifier: SIGNOR-PH41